OR8J1 (olfactory receptor, family 8, subfamily J, member 1)
Signalling relations curated in SPIKE. Organism: Homo sapiens.

- Member of: Olfactory receptors-F8 (family)